# 1,2-Epoxyhexadecane
KEGG compound C14499

[Properties]
Formula: C16H32O
Exact mass: 240.2453
Mol weight: 240.4247

[Cross-references]
CAS: 7320-37-8
PubChem: 17395499
ChEBI: 34054
NIKKAJI: J36.959D
